Organism: Listeria monocytogenes serotype 4b (strain F2365)

Member: Phosphatidylglycerol--prolipoprotein diacylglyceryl transferase, gene lgt (LMOf2365_2455), UniProt Q71WU5, EC 2.5.1.145
  L-cysteinyl-[prolipoprotein] + a 1,2-diacyl-sn-glycero-3-phospho-(1'-sn-glycerol) = an S-1,2-diacyl-sn-glyceryl-L-cysteinyl-[prolipoprotein] + sn-glycerol 1-phosphate + H(+) [RHEA:56712]
  Location: Cell membrane; Multi-pass membrane protein
  Evidence for the pathway: by sequence model

Pathway: lipoprotein biosynthesis (diacylglyceryl transfer) (protein modification) in Listeria monocytogenes serotype 4b (strain F2365).
